Calcium
Luidia clathrata, Comparative Toxicogenomics Database, MeSH D002118

Effects on cell and tissue processes:
- Calcium promotes the reaction [Arachidonic Acid results in increased oocyte maturation], in Oocytes (PMID 6094288)
